EC 1.14.14.43: (methylsulfanyl)alkanaldoxime N-monooxygenase

Reaction catalysed:
- an (E)-omega-(methylsulfanyl)-alkanal oxime + glutathione + reduced [NADPH--hemoprotein reductase] + O2 = an S-[(1E)-1-(hydroxyimino)-omega-(methylsulfanyl)alkyl]-L-glutathione + oxidized [NADPH--hemoprotein reductase] + 2 H2O + H(+)
Other names: (methylthio)alkanaldoxime N-monooxygenase; CYP83A1
Comments:
- Involved in the biosynthesis of glucosinolates in plants.
- Catalyzes an N-hydroxylation of the E isomer of n-(methylsulfanyl)aldoximes, forming an aci-nitro intermediate that reacts non-enzymically with glutathione to produce an N-alkyl-thiohydroximate adduct, the committed precursor of glucosinolates.
- In the absence of a thiol compound, the enzyme is suicidal, probably due to interaction of the reactive aci-nitro intermediate with active site residues.
Class: Oxidoreductases (EC 1.-.-.-) > Acting on paired donors, with incorporation or reduction of molecular oxygen. The oxygen incorporated need not be derived from O2 (EC 1.14.-.-) > With reduced flavin or flavoprotein as one donor, and incorporation of one atom of oxygen (EC 1.14.14.-)
Rhea reactions: an (E)-omega-(methylsulfanyl)-alkanal oxime + glutathione + reduced [NADPH--hemoprotein reductase] + O2 = an S-[(1E)-1-(hydroxyimino)-omega-(methylsulfanyl)alkyl]-L-glutathione + oxidized [NADPH--hemoprotein reductase] + 2 H2O + H(+) (RHEA:51992)
Cofactors recorded on its proteins: heme (1)

Swiss-Prot proteins (1 in 1 organisms):
- Arabidopsis thaliana (Mouse-ear cress): CYP83A1 (P48421)
